Protein: STARD10 (StAR related lipid transfer domain containing 10)
Species: Homo sapiens
Database: PhosphoSitePlus regulatory sites
UniProt: Q9Y365

Modified sites with a known effect (1):
- S284 phosphorylation: GGAGGEGsDDDTSLT | function: activity, inhibited | note: Inhibits lipid transfer activity in vitro | PMID 17561512
